Regulon: CysB regulon
Organism: Escherichia coli K-12 MG1655
Source: RegulonDB 14.5
Regulator type: transcription factor
Targets: 33 genes (26 activated, 7 repressed, 0 both)
Sequences: binding site in capitals, flanks in lower case
The transcription factor CysB, for "Cysteine B," is negatively autoregulated this regulator also controls the transcription of the operon involved in novobiocin resistance and transcription of genes involved in sulfur utilization and sulfonate-sulfur catabolism via cysteine biosynthesis. In the presense of N-acetylserine, the inducer molecule of this regulator, DNA binding by CysB tetramers to the target sequences is facilitated but the binding to the repressor site in the cysB regulatory region is prevented . The amino acid sequence of CysB shows homology to members of the LysR family of transcriptional regulators. The N-terminal region of this protein comprises a helix-turn-helix DNA-binding motif.
Encoded by: cysB
Also called: positive transcriptional regulator for cysteine regulon; CysB
Active forms: DNA-binding transcriptional dual regulator CysB
Effectors bound in the interactions listed: O-acetyl-L-serine

Regulated transcription units and genes:
- yciW (promoter yciWp, sigma70): yciW, putative peroxidase YciW
    activator, site cgttatctctGTTATACCTTTCTGATATTTGTTATCGCCGATCCGTCTTTCTccccttcccg at -50.5 from the transcription start; weak evidence (automated inference based on similarity to consensus sequences; gene expression analysis). PMID 25103863, 31823602
- ygeH (promoter ygeHp10, sigma70): ygeH, putative transcriptional regulator YgeH
    activator when bound to O-acetyl-L-serine, site cagaaacaatTGAAATATTCAATAATAGTGATGAATGGGCAAATCAACTAAAacacgcatta at -573.5 from the transcription start; weak evidence (automated inference based on similarity to consensus sequences). PMID 25103863
- ybdN (promoter ybdNp, sigma70): ybdN, putative PAPS reductase/DUF3440 domain-containing protein YbdN
    activator when bound to O-acetyl-L-serine, site atttactgggAATAGTCCCCTATGAACTTTATAATTCCTACCGTGACTTTCTtaacttaaaa at -177.5 from the transcription start; weak evidence (automated inference based on similarity to consensus sequences). PMID 25103863
- dgcZ (promoter dgcZp, sigma70): dgcZ, diguanylate cyclase DgcZ
    activator when bound to O-acetyl-L-serine, site gggccattagGGTATTGGGTTATGCTATTTGTCATCCTTTTATTTACGATAAtgcagaggta at -164.5 from the transcription start; weak evidence (automated inference based on similarity to consensus sequences). PMID 25103863
- yfbR: yfbR, dCMP phosphohydrolase
    activator when bound to O-acetyl-L-serine, site gtggcatgcgTGATGTTACCGTGGAAGATATTTACATCGGCAATGGTGTATCggagcttatc at -1008.5 from the first gene; weak evidence (automated inference based on similarity to consensus sequences). PMID 25103863
- yoaC (promoter yoaCp1, sigma24): yoaC, DUF1889 domain-containing protein YoaC
    activator when bound to O-acetyl-L-serine, site agatattactGTTGATGCTTCTGCTAATTCATTATTTATATTTATAATTTCAattttatcta at -145.5 from the transcription start; weak evidence (automated inference based on similarity to consensus sequences). PMID 25103863
- ariR: ariR, putative two-component system connector protein AriR
    activator when bound to O-acetyl-L-serine, site gcataattcgTGATTTTAGCAATAGTGATTCAGGAGGGCCAAACCGAAGAACagcgacagct at -107.5 from the first gene; weak evidence (automated inference based on similarity to consensus sequences). PMID 25103863
- tcyP (promoter tcyPp): tcyP, cystine/sulfocysteine:cation symporter
    activator; weak evidence (gene expression analysis). PMID 26350134, 35453340
- tcyJ (promoter tcyJp): tcyJ, cystine ABC transporter periplasmic binding protein
    activator; weak evidence (gene expression analysis). PMID 26350134
- tauABCD (promoter tauAp): tauA, taurine ABC transporter periplasmic binding protein; tauB, taurine ABC transporter ATP binding subunit; tauC, taurine ABC transporter membrane subunit; tauD, taurine dioxygenase
    activator when bound to O-acetyl-L-serine, site agaataaaatCATCTGTGCGATAACGACTAATTCTTTTAATGAATGTTTTTAttcctgaata at -38.0 from the transcription start; strong evidence (binding of purified proteins; gene expression analysis; high-throughput dna affinity purification (dap) sequencing). PMID 9401024, 34824476
    activator when bound to O-acetyl-L-serine, site attgttagaaCGGAGTAATTGCATATTTAATCTTTCCTTAGCCGTTTTTTTGctaagaataa at -93.0 from the transcription start; strong evidence (binding of purified proteins; gene expression analysis). PMID 9401024
    activator when bound to O-acetyl-L-serine, site aatataatagTTTTATTATATGTATTGATATTGATAGAAATAATGAAGTAATaaatctcgta at -202.0 from the transcription start; strong evidence (binding of purified proteins; gene expression analysis). PMID 9401024
- cysB (promoter cysBp, sigma70): cysB, DNA-binding transcriptional dual regulator CysB
    repressor, site ataaatgataTAGTGGTTATAGTTAGCACCTTTTTTATTATTAAATCGTATTAGTCacccgccagg at -14.0 from the transcription start; weak evidence (a person inferred or reviewed a computer inference of sequence function based on similarity to a consensus sequence.; high-throughput dna affinity purification (dap) sequencing). PMID 6792186, 34824476, 1706701
- cysK (promoter cysKp1, sigma70): cysK, cysteine synthase A
    activator, site ttgcatgtcaTTATTTCCCTTCTGTATATAGATATGCTAAATCCTTACTTccgcatattc at -53.0 from the transcription start; strong evidence (a person inferred or reviewed a computer inference of sequence function based on similarity to a consensus sequence.; site mutation; gene expression analysis; high-throughput dna affinity purification (dap) sequencing). PMID 2254265, 31823602, 34824476
- cysDNC (promoter cysDp, sigma70): cysD, sulfate adenylyltransferase subunit 2; cysN, sulfate adenylyltransferase subunit 1; cysC, adenylyl-sulfate kinase
    activator when bound to O-acetyl-L-serine, site cggtgccttaAGCACTTTTTGATATTAGCTTTGCCAAATCGTTATTCCGTTAaggaactact at -85.0 from the transcription start; weak evidence (binding of cellular extracts; gene expression analysis; high-throughput dna affinity purification (dap) sequencing). PMID 35453340, 34824476, 1316900, 1435253
- cysJIH (promoter cysJp, sigma70): cysJ, sulfite reductase, flavoprotein subunit; cysI, sulfite reductase, hemoprotein subunit; cysH, phosphoadenosine phosphosulfate reductase
    activator when bound to O-acetyl-L-serine, site attgctaaaaCAGGTTAGTCGATTTGGTTATTAGTTATCGCTATCCCGTCTTtaatccacac at -55.0 from the transcription start; weak evidence (a person inferred or reviewed a computer inference of sequence function based on similarity to a consensus sequence.; gene expression analysis). PMID 35453340, 2254265
- cysPUWAM (promoter cysPp, sigma70): cysP, thiosulfate/sulfate ABC transporter periplasmic binding protein CysP; cysU, sulfate/thiosulfate ABC transporter inner membrane subunit CysU; cysW, sulfate/thiosulfate ABC transporter inner membrane subunit CysW; cysA, sulfate/thiosulfate ABC transporter ATP binding subunit; cysM, cysteine synthase B
    activator when bound to O-acetyl-L-serine, site gaaccaagttCTTATTCCCTTTTCAACTTCCAAATCACCAAACGGTATATAaaaccgttac at -66.0 from the transcription start; strong evidence (binding of purified proteins; gene expression analysis; high-throughput dna affinity purification (dap) sequencing). PMID 11038360, 15255893, 31823602, 34824476, 8729576
- ssuEADCB (promoter ssuEp, sigma70): ssuE, NADPH-dependent FMN reductase; ssuA, aliphatic sulfonate ABC transporter periplasmic binding protein; ssuD, FMNH2-dependent alkanesulfonate monooxygenase; ssuC, aliphatic sulfonate ABC transporter membrane subunit; ssuB, aliphatic sulfonate ABC transporter ATP binding subunit
    repressor when bound to O-acetyl-L-serine, site cacaaaatttATATTTGGAATTTTCTTGTCTCTCCGACAGACTGACCGAATTgttatcaatg at -18.0 from the transcription start; strong evidence (binding of purified proteins; gene expression analysis). PMID 10506196, 11918818
- cbl (promoter cblp, sigma70): cbl, DNA-binding transcriptional activator Cbl
    activator when bound to O-acetyl-L-serine; strong evidence (binding of purified proteins; gene expression analysis). PMID 8529872
- hslJ (promoter hslJp, sigma70): hslJ, lipoprotein implicated in Novobiocin resistance
    repressor when bound to O-acetyl-L-serine, site agctgattcaGATAATCCCCAATGACCTTTCATCCTCTATTCTTAAAATAGTcctgagtcag at -16.0 from the transcription start; strong evidence (automated inference based on similarity to consensus sequences; binding of purified proteins; gene expression analysis). PMID 12892888, 14663078
